Organism: Pseudomonas putida (strain W619)

Member: Coenzyme PQQ synthesis protein A, gene pqqA (PputW619_4823), UniProt B1JDZ6
  Function: Required for coenzyme pyrroloquinoline quinone (PQQ) biosynthesis. PQQ is probably formed by cross-linking a specific glutamate to a specific tyrosine residue and excising these residues from the peptide.
  Evidence for the pathway: by sequence model
Member: Coenzyme PQQ synthesis protein B, gene pqqB (PputW619_4824), UniProt B1JDZ7
  Function: May be involved in the transport of PQQ or its precursor to the periplasm.
  Evidence for the pathway: by sequence model
Member: Pyrroloquinoline-quinone synthase, gene pqqC (PputW619_4825), UniProt B1JDZ8, EC 1.3.3.11
  6-(2-amino-2-carboxyethyl)-7,8-dioxo-1,2,3,4,7,8-hexahydroquinoline-2,4-dicarboxylate + 3 O2 = pyrroloquinoline quinone + 2 H2O2 + 2 H2O + H(+) [RHEA:10692]
  Evidence for the pathway: by sequence model
Member: PqqA binding protein, gene pqqD (PputW619_4826), UniProt B1JDZ9
  Function: Functions as a PqqA binding protein and presents PqqA to PqqE, in the pyrroloquinoline quinone (PQQ) biosynthetic pathway.
  Evidence for the pathway: by sequence model

Pathway: pyrroloquinoline quinone biosynthesis (cofactor biosynthesis) in Pseudomonas putida (strain W619).
